Integrated analysis of transcriptomic and proteomic data from tree peony (P. ostii) seeds reveals key developmental stages and candidate genes related to oil biosynthesis and fatty acid metabolism
Integrated analysis of transcriptomic and proteomic data from tree peony (P. ostii) seeds reveals key developmental stages and candidate genes related to oil biosynthesis and fatty acid metabolism. Xiaojing Wang, et al. Hortic Res. 2019;6:111. PMC6804530, F9

ostii seeds. Abbreviations: C16:0, palmitic acid; C16:1, hexadecenoic acid; C18:0, stearic acid; C18:1, oleic acid; C18:2, linoleic acid; C18:3, linolenic acid; ACP, acyl carrier protein; G3P, sn-glycerol-3-phosphate; LPA, lysophosphatidic acid; PA, phosphatidic acid; DAG, sn-1,2-diacylglycerol; TAG, triacylglycerol; PC, phosphatidylcholine; PDHC, pyruvate dehydrogenase; ACCase, acetyl-CoA carboxylase; MCAAT, malonyl-CoA ACP transacylase; KAS I, II, III, ketoacyl-ACP synthase I, II, III; KAR, ketoacyl-ACP reductase; HAD, hydroxyacyl-ACP dehydrase; EAR, enoyl-ACP reductase; SAD, stearoyl-ACP desaturase; FAD2/6, oleate desaturase; FAD3/7/8, linoleate desaturase; FATA/B, acyl-ACP thioesterase A/B; PCH, palmitoyl-CoA hydrolase; LACS, long-chain acyl-CoA synthetase; GK, glycerol kinase; GPAT, glycerol-3-phosphate acyltransferase; LPAAT, 1-acylglycerol-3-phosphate acyltransferase; PAP, phosphatidic acid phosphatase; DGAT, acyl-CoA:diacylglycerol acyltransferase; PDAT, phospholipid:diacylglycerol acyltransferase
